Pathway figure: Tumor cell-macrophage interactions reprogram M2 TAM polarization
Paper: Orchestration of Tumor-Associated Macrophages in the Tumor Cell-Macrophage-CD8+ T Cell Loop for Cancer Immunotherapy. Lin He, et al. Int J Biol Sci. 2025;21(9). PMC12210125, F3
Automatic matches of the figure's words to Homo sapiens gene names (unchecked): IL4R, STAT6, YTHDF2, MT-CO2, STAT3, CCL5, IGF2BP3, CCR5, LIF, CCL2, SYK, ETV4, CXCR1, CXCL8, HIF1A, RNASE1, ALK, MISP, TDG

Caption: Tumor cell-macrophage interactions reprogram M2 TAM polarization. Tumor cells release a panel of chemokines, cytokines, PEG2, RNase1, and arginine to educate macrophages to M2 phenotypes. These molecules engulfed by macrophages induce their immunosuppressive polarization by activating STAT3/6, Syk-PI3K signaling pathways and suppressing NF-κB signaling activity. Moreover, tumor cell-derived arginine orchestrates macrophages towards M2 TAMs via activating arginine-polyamine- thymine DNA glycosylase (TDG) axis. In turn, M2 TAMs secrete extracellular vesicles (EVs) and chemokines (blue color) into tumor cells, which upregulate their PD-L1 expression by activating the STAT3 signaling pathway, thereby facilitating tumor immune evasion
